Relations of Homo sapiens ALDH6A1 in KEGG, through Pathway Commons
These relations were computed from reaction records, so a cited paper may support only one of the underlying steps.

ALDH6A1 catalyses a step that follows the step catalysed by ACAA1 [PMID 1527093, 10947204]; ACOT12 [PMID 10947204]; ACOT4 [PMID 1527093, 10947204, 16940157]; AWAT2 [PMID 1527093, 10947204]; CHAT [PMID 1527093, 10947204]; CPT1A [PMID 1527093, 10947204, 29425493]; CPT1B [PMID 1527093, 9344464, 10947204]; CPT1C [PMID 1527093, 10947204]; CPT2 [PMID 1527093, 1528846, 6418146, 10947204]; DLAT [PMID 1527093, 2198287, 10947204]; ELOVL6 [PMID 1527093, 10947204, 11567032]; GCAT [PMID 1527093, 2263504, 6418146, 10712613, 10947204]; GNPAT [PMID 1527093, 9536089, 10947204]; GNPNAT1 [PMID 1527093, 10947204]; LPCAT3 [PMID 1527093, 10947204]; LPGAT1; MBOAT1 [PMID 1527093, 10947204]; MBOAT7 [PMID 1527093, 10947204]; SOAT1 [PMID 1527093, 9020103, 9857049, 10947204]; TAFAZZIN.
ALDH6A1 catalyses a step that precedes the step catalysed by AACS; AASDHPPT; ACAA1 [PMID 1527093, 3597357, 4062874, 10502673, 10947204]; ACOT12 [PMID 1527093]; AWAT2; CHAT [PMID 1527093]; CPT1A; CPT1B; CPT1C; CPT2; DLAT [PMID 1527093, 2198287]; ELOVL6; GCAT [PMID 1527093, 6418146, 10712613, 10947204]; GNPNAT1 [PMID 1527093]; SOAT1.